MNXR163169: UDP-N-acetylmuramoyl-L-alanyl-D-glutamate--lysine ligase

Reaction: UDP-N-acetyl-alpha-D-muramoyl-L-alanyl-gamma-D-glutamyl-L-lysine + ADP + phosphate = L-lysine + ATP + UDP-N-acetyl-alpha-D-muramoyl-L-alanyl-D-glutamate
Not balanced or not checked.
Compounds:
- UDP-N-acetyl-alpha-D-muramoyl-L-alanyl-gamma-D-glutamyl-L-lysine (MNXM1094340; biggM:uamagl)
- ADP (MNXM40333; chebi:456216), C10H12N5O10P2, charge -3, SMILES NC1=NC=NC2=C1N=CN2[C@@H]1O[C@H](COP(=O)([O-])OP(=O)([O-])[O-])[C@@H](O)[C@H]1O
- phosphate (MNXM9; chebi:43474), HO4P, charge -2, SMILES [H]OP(=O)([O-])[O-]
- L-lysine (MNXM1364268; chebi:32551), C6H15N2O2, charge 1, SMILES [NH3+]CCCC[C@H]([NH3+])C(=O)[O-]
- ATP (MNXM3; chebi:30616), C10H12N5O13P3, charge -4, SMILES NC1=NC=NC2=C1N=CN2[C@@H]1O[C@H](COP(=O)([O-])OP(=O)([O-])OP(=O)([O-])[O-])[C@@H](O)[C@H]1O
- UDP-N-acetyl-alpha-D-muramoyl-L-alanyl-D-glutamate (MNXM741611; chebi:83900), C28H39N5O23P2, charge -4, SMILES CC(=O)N[C@H]1[C@@H](OP(=O)([O-])OP(=O)([O-])OC[C@H]2O[C@@H](N3C=CC(=O)NC3=O)[C@H](O)[C@@H]2O)O[C@H](CO)[C@@H](O)[C@@H]1O[C@H](C)C(=O)N[C@@H](C)C(=O)N[C@H](CCC(=O)[O-])C(=O)[O-]

The same reaction in each source database:
- BiGG UAMAGLL (UDP-N-acetylmuramoyl-L-alanyl-D-glutamate--lysine ligase): ADP C10H12N5O10P2 + H+ + Phosphate + UDP-N-acetyl-alpha-D-muramoyl-L-alanyl-gamma-D-glutamyl-L-lysine = ATP C10H12N5O13P3 + L-Lysine + UDP-N-acetylmuramoyl-L-alanyl-D-glutamate
